Curated chemical-gene interactions, Comparative Toxicogenomics Database
Organism: Sus scrofa

Effects on cell and tissue processes:
- [deoxynivalenol affects regulation of cellular metabolic process] which results in decreased abundance of the compound, in Intestinal Mucosa, Cell Line (PMID 35307453)

Compound: glycylphenylalanine (MeSH C029660)
